Lipopolysaccharide biosynthesis in Xanthomonas campestris pv. campestris (strain ATCC 33913 / DSM 3586 / NCPPB 528 / LMG 568 / P 25)

Class: Bacterial outer membrane biogenesis

Member: 2-dehydro-3-deoxyphosphooctonate aldolase, gene kdsA (XCC1698), UniProt Q8P9Z5, EC 2.5.1.55
  D-arabinose 5-phosphate + phosphoenolpyruvate + H2O = 3-deoxy-alpha-D-manno-2-octulosonate-8-phosphate + phosphate [RHEA:14053]
  Location: Cytoplasm
  Evidence for the pathway: by sequence model
Member: 3-deoxy-manno-octulosonate cytidylyltransferase, gene kdsB (XCC2118), UniProt Q8P8W6, EC 2.7.7.38
  3-deoxy-alpha-D-manno-oct-2-ulosonate + CTP = CMP-3-deoxy-beta-D-manno-octulosonate + diphosphate [RHEA:23448]
  Location: Cytoplasm
  Function: Activates KDO (a required 8-carbon sugar) for incorporation into bacterial lipopolysaccharide in Gram-negative bacteria.
  Evidence for the pathway: by sequence model
Member: Succinyl-CoA:3-ketoacid coenzyme A transferase subunit A, gene lpsI (XCC0627), UniProt P0C7I7, EC 2.8.3.5
  a 3-oxo acid + succinyl-CoA = a 3-oxoacyl-CoA + succinate [RHEA:24564]
Member: Succinyl-CoA:3-ketoacid coenzyme A transferase subunit B, gene lpsJ (XCC0628), UniProt P0C7I8, EC 2.8.3.5
  a 3-oxo acid + succinyl-CoA = a 3-oxoacyl-CoA + succinate [RHEA:24564]
